Reactions and enzymes of one metabolic pathway
- anaerobic carbon-monoxide dehydrogenase (EC 1.2.7.4): CO + H2O + 2 oxidized ferredoxin = CO2 + 2 reduced ferredoxin + 2 H+
   note: natural substrates, generic, protein
   ids: KEGG R07157; MetaCyc 1.2.7.4-RXN; BRENDA BR36793
- no enzyme assigned: carbon tetrachloride + reduced two electron carrier = trichloromethyl radical + chloride + oxidized electron carrier + H+
   note: natural substrates, generic
   ids: MetaCyc RXN-8401
- no enzyme assigned: trichloromethyl radical + reduced two electron carrier = dichlorocarbene + chloride + oxidized electron carrier + H+
   note: natural substrates, generic
   ids: MetaCyc RXN-8406
- no enzyme assigned: dichlorocarbene + H2O = H+ + carbon monoxide + chloride
   note: natural substrates
   ids: MetaCyc RXN-8407
- no enzyme assigned: dichlorocarbene + H2O = H+ + formate + chloride
   note: natural substrates
   ids: MetaCyc RXN-8408
- formate dehydrogenase (NADP+) (EC 1.17.1.10); formate dehydrogenase (EC 1.17.1.9) [Saccharomyces cerevisiae S288C FDH1; Escherichia coli K-12 fdoG; Arabidopsis thaliana FDH1]: formate + NADP+ = CO2 + NADPH + H+
   note: natural substrates
   ids: KEGG R00134; MetaCyc FORMATE-DEHYDROGENASE-NADP+-RXN; BRENDA BR29403
Gene names in square brackets are Swiss-Prot proteins with that EC number.

Pathway: carbon tetrachloride degradation II (MetaCyc pathway; reactions matched in BKMS-react)